mmu-miR-384-5p
Mus musculus, miRTarBase

Content: experimentally tested microRNA to target interactions; genes are those of the organism named

Weak evidence from HITS-CLIP, PMID 19536157 (2):
- Wdr89 (WD repeat domain 89)
- Tnrc6b (trinucleotide repeat containing 6b)

Weak evidence from HITS-CLIP, PMID 21258322 (5):
Cd300a, Csf1, Lpar3, Trp53rkb, Zfp9

Weak evidence from HITS-CLIP, PMID 23142080 (9):
Camk4, Cdk13, Cep170b, Fam227a, Ing1, Ptrhd1, Serpine1, Slc16a1, Tbc1d5

Weak evidence from HITS-CLIP, PMID 23597149 (2):
- Reep4 (receptor accessory protein 4)
- Il18r1 (interleukin 18 receptor 1)

Weak evidence from HITS-CLIP, PMID 25083871 (18):
- Amer1 (APC membrane recruitment 1)
- Dpy19l1 (dpy-19 like C-mannosyltransferase 1)
- Eno2 (enolase 2, gamma neuronal)
- Gskip (GSK3B interacting protein)
- Hoxb3 (homeobox B3)
- Ice2 (interactor of little elongation complex ELL subunit 2)
- Ints12 (integrator complex subunit 12)
- Mesd (mesoderm development LRP chaperone)
- Nfatc3 (nuclear factor of activated T cells, cytoplasmic, calcineurin dependent 3)
- Pgr (progesterone receptor)
- Pigh (phosphatidylinositol glycan anchor biosynthesis, class H)
- Rrad (Ras-related associated with diabetes)
- Six4 (sine oculis-related homeobox 4)
- Strip1 (striatin interacting protein 1)
- Tomm70a (translocase of outer mitochondrial membrane 70A)
- Wdr44 (WD repeat domain 44)
- Zfp446 (zinc finger protein 446)
- Zfp711 (zinc finger protein 711)
